Data on one enzyme class from the literature (BRENDA) (part 1 of 13)
Reaction: an aliphatic amide = A nitrile + H2O

Enzyme: EC 4.2.1.84: nitrile hydratase.
Class: Lyases > Carbon-oxygen lyases > Hydro-lyases
Synonyms: 3-cyanopyridine hydratase, acrylonitrile hydratase, aliphatic nitrile hydratase, ANHase, Co-type NHase, Co-type nitrile hydratase, cobalt-containing nitrile hydratase, CoIII-NHase, Fe-NHase, H-NHase, H-nitrilase, high-molecular mass nitrile hydratase, hydratase, nitrile, iron-type nitrile hydratase, L-Nhase, L-nitrilase, low-molecular mass nitrile hydratase, NHase, NI1 NHase, NilCo, NilFe, nitrilase, nitrile hydratase, NthAB, PaNit, ppNHase, ReNHase, TNHase, toyocamycin nitrile hydratase
KEGG pathways: Aminobenzoate degradation; Cyanoamino acid metabolism; Microbial metabolism in diverse environments; Tryptophan metabolism
MetaCyc pathways: acrylonitrile degradation I; aldoxime degradation; cyanide detoxification II; indole-3-acetate biosynthesis II; indole-3-acetate biosynthesis IV (bacteria); sangivamycin biosynthesis
BRENDA pathways: IAA biosynthesis; degradation of aromatic, nitrogen containing compounds
Protein:
- Arthrobacter sp., Arthrobacter sp. J-1, Corynebacterium nitrilophilus, Corynebacterium sp., Corynebacterium sp. N-774, Rhodococcus sp., Brevibacterium sp., Brevibacterium sp. R312, Pseudomonas chlororaphis, Pseudomonas chlororaphis B23, Rhodococcus sp. N-774, Corynebacterium pseudodiphtheriticum, Corynebacterium pseudodiphtheriticum ZBB-41, Rhodococcus rhodochrous, Rhodococcus rhodochrous J1, Rhodococcus sp. 7, Comamonas testosteroni, Agrobacterium tumefaciens, Albifimbria verrucaria, Rhodococcus erythropolis, Agrobacterium tumefaciens B-261, Pseudomonas putida, Pseudomonas putida NRRL-18668, Pseudomonas putida 5B, Rhodococcus sp. R312, Rhodococcus rhodochrous NCIMB 11216, Pseudomonas fluorescens, Rhodococcus sp. Novo SP361, Brevundimonas diminuta, Pseudonocardia thermophila, Microbacterium imperiale, Microbacterium imperiale CBS 498-74, Rhodococcus rhodochrous IFO 15564, Nocardia sp., Nocardia sp. 108, Rhodococcus erythropolis AJ270, Rhodococcus sp. N771, Rhodococcus sp. AJ270, Rhodococcus sp. SHZ-1, Sinapis alba, Sinapis arvensis, Pseudonocardia thermophila JCM 3095, Rhodococcus sp. RHA1, Rhodococcus erythropolis MTCC 1526, Rhodococcus erythropolis N-771, Rhodococcus sp. J1, Homo sapiens, Rhodococcus erythropolis N4, Bacillus sp. (in: Bacteria), Bacillus sp. (in: Bacteria) SC-105-1, Nitriliruptor alkaliphilus, Rhodococcus ruber, Rhodococcus ruber CGMCC3090, Rhodococcus equi, Rhodococcus equi TG328-2, Rhodococcus ruber TH, Rhodococcus rhodochrous PA-34, Rhodococcus erythropolis N771, Aeribacillus pallidus, Aeribacillus pallidus RAPc8, Rhodopseudomonas palustris, Rhodopseudomonas palustris CGA009, Serratia marcescens, Serratia marcescens ZJB-09104, Rhodococcus qingshengii, Rhodococcus qingshengii ZA0707, Alcaligenes faecalis, Alcaligenes faecalis CCTCC M 208168, Bacillus subtilis, Bacillus subtilis CCTCC M 206038, Rhodococcus boritolerans, Rhodococcus boritolerans CCTCC M 208108, Rhodococcus ruber CCTCC M 206040, Rhodococcus sp. N595, Serratia marcescens CCTCC M 208231, Klebsiella oxytoca, Klebsiella oxytoca 38.1.2, Raoultella terrigena, Raoultella terrigena 77.1, Rhodococcus erythropolis A4, Agrobacterium tumefaciens IAM B-261, Mesorhizobium loti, Mesorhizobium loti 02-10055, Mesorhizobium loti 02-10056, Mesorhizobium loti 02-10101, Rhizobium leguminosarum, Rhizobium leguminosarum 02-03119, Rhizobium leguminosarum 02-10041, Rhizobium leguminosarum 02-10230, Sinorhizobium meliloti, Sinorhizobium meliloti 03-03046, Rhodopseudomonas palustris HaA2, Bacillus sp. APB-6, Rhodococcus rhodochrous M33 [Asano 1982, Amarant 1989, Nakajima 1987, Hjort 1990, Bui 1984, Sugiura 1987, Kobayashi 1991, Li 1992, Nagamune 1991, Nelson 1991, Nagasawa 1986, Nagasawa 1988, Kaakeh 1991, Moreau 1993, Duran 1992, Nagasawa 1987a, Nagasawa 1987b, Endo 1989, Murakami 2000, Stevens 2003, Yamada 1996, Kaufmann 1999, Nojiri 1999, Kopf 1996, Nakasako 1999]
- further papers [Kobayashi 1996, Payne 1997, Wu 1997, Kobayashi 1998, Tauber 2000, Brady 2004, Kohyama 2006, Tastan Bishop 2006, Suzuki 2004, Cantarella 2004, Kashiwagi 2004, Wang 2006, Song 2007a, Takarada 2006, Song 2007b, Wang 2007a, Agerbirk 2007, Peplowski 2007, Okamoto 2007, Wang 2007b, Kamble 2008, Kubiak 2008, Yano 2008, Peplowski 2008, Hopmann 2008]
- further papers [van Pelt 2008, O'Toole 2009, Sakashita 2008, Taniguchi 2008, Choi 2008, Liu 2008, Van Pelt 2009, Zhang 2009, Rzeznicka 2010, Ma 2010, Sun 2009, Prasad 2009, Yamanaka 2010, Chiyanzu 2010, Black 2010, Jin 2010, Zhou 2010, Brodkin 2011, Lin 2011, Cantarella 2010, Cantarella 2011, Lin 2012, Vejvoda 2011, Kamble 2010, Kobayashi 1995]
- further papers [Cui 2014, Hopmann 2014, Gumataotao 2013, Liu 2014, Chen 2012, van Pelt 2011, Singh 2018, Kang 2014, Stein 2017, Chen 2018]
- 2 kinds of enzyme, a high molecular mass: H-NHase, and a low molecular mass enzyme: L-NHase; Rhodococcus rhodochrous, Rhodococcus rhodochrous J1 [Kobayashi 1991, Nagasawa 1991, Wieser 1998]
- B23; Pseudomonas chlororaphis, Pseudomonas chlororaphis B23 [Yamada 1986]
- C5; Corynebacterium sp., Corynebacterium sp. C5 [Tani 1989]
- Fe-dependent, wild-type nitrile hydratase is compared with artificial, Co-dependent nitrile hydratase; Comamonas testosteroni [Sari 2007]
- J1; Rhodococcus rhodochrous, Rhodococcus rhodochrous J1 [Yamada 1996, Petersen 1999]
- a soil isolate; Rhodococcus erythropolis, Rhodococcus erythropolis A4, Rhodococcus rhodochrous, Rhodococcus rhodochrous PA-34 [Vesela 2012]
- activity is induced by acetonitrile, acetamide, propionamide, urea; Rhodococcus pyridinivorans, Rhodococcus pyridinivorans S85-2 [Kohyama 2006]
- alpha-subunit; beta-subunit; Bacillus smithii, Bacillus smithii SC-J05-1 [Hourai 2005]
- contain at least two NHases, it is currently not known whether the aeroplysinin-1-hydrating enzyme is of sponge origin or produced by its symbiotic microorganisms; Aplysina cavernicola [Lipowicz 2013]
- expression in Escherichia coli; Bacillus sp. (in: Bacteria), Bacillus sp. (in: Bacteria) RAPc8 [Tsekoa 2004]
- expression of enzyme in Escherichia coli; Rhodococcus erythropolis, Rhodococcus erythropolis 870-AN019 [Brandao 2004]
- gene nit-30; Pyrococcus abyssi [Raczynska 2011]
- mutant strain ACV2; Brevibacterium sp. [Moreau 1993]
- origin of genes encoding NHase (nha1 and nha2) and P44k protein (nha3); Rhodococcus erythropolis, Rhodococcus erythropolis AJ270 [Song 2007c]
- strain ATCC 12485; Nocardia transvalensis [Yeom 2007]
- strain ATCC 12674; strain ATCC 33278; Rhodococcus rhodochrous [Yeom 2007]
- strain ATCC 15963; Comamonas oleophilus [Yeom 2007]
- strain ATCC 25544; Rhodococcus erythropolis [Yeom 2007]
- strain ATCC BAA-869; strain ATCC BAA-870; strain DSM 44519; Rhodococcus sp. [Brady 2004]
- strain CYP79A1, genetic modification; no activity in Arabidopsis thaliana [Agerbirk 2007]
- strain DSM 2349; Bacillus sp. (in: Bacteria) [Pereira 1998]
- strain DSM43985; Rhodococcus fascians, Rhodococcus fascians DSM 43985 [Zhou 2009]
- strain F28, isolated from a wastewater treatment system in a polyacrylonitrile fibre factory; Mesorhizobium sp., Mesorhizobium sp. BNC1 [Feng 2008]
- strain: S82-2; Rhodococcus pyridinivorans, Rhodococcus pyridinivorans S82-2 [Kohyama 2007]
- strains R312 and N771; Rhodococcus sp. [Rose 2010]
- 37534 (A9V2C1); Monosiga brevicollis [Foerstner 2008, Martinez 2017]
- A0A0H3HE78, A0A0H3H964 (A0A0H3HE78: alpha-subunit, A0A0H3H964: beta-subunit); Klebsiella oxytoca, Klebsiella oxytoca DSM 4798 [Guo 2015]
- A0A2Z6FCE3, A0A2Z6FCD3 (A0A2Z6FCE3: alpha-subunit, A0A2Z6FCD3: beta-subunit); Rhodococcus aetherivorans, Rhodococcus aetherivorans JB1208 [Zheng 2016]
- A5W402 (A5W402: gene Pput_2728 encoding subunit alpha; A5W402: gene Pput_2729 encoding subunit alpha); Pseudomonas putida [Pei 2014]
- J9PBS0, J9PBS1 (J9PBS0: alpha-subunit, J9PBS1: beta-subunit); Comamonas testosteroni, Comamonas testosteroni Ni1 [Martinez 2015]
- K9NKC3, K9NLN7 (K9NKC3: gene nthA, alpha-subunit; gene nthAB; K9NLN7: gene nthB, beta-subunit; gene nthAB); Pseudomonas sp. [Duca 2014]
- nhhA (P21219), nhhB (P21220), P29378, P29379 (nhhA (P21219), nhhB (P21220): P21219: alpha-subunit, P21220: beta-subunit; P29378, P29379: P29378: alpha-subunit, P29379: beta-subunit); Rhodococcus rhodochrous, Rhodococcus rhodochrous J1 [Lan 2017]
- nhha (Q2UZQ5), Q2UZQ6 (nhha (Q2UZQ5): alpha-subunit; Q2UZQ6: beta-subunit); Rhodococcus pyridinivorans, Rhodococcus pyridinivorans MW3 [Precigou 2004]
- nthA (F5L3T2), nthB (F5L3T3) (F5L3T2 i.e. subunit NthA, F5L3T3 i.e. subunit NthB); Caldalkalibacillus thermarum, Caldalkalibacillus thermarum TA2. A1 [Cheng 2021]
- nthA (P13448); Rhodococcus erythropolis, Rhodococcus erythropolis AJ270 [Zhang 2013]
- nthA (P13448) (alpha subunit; recombinant enzyme); Rhodococcus erythropolis [Reisinger 2004]
- nthA (P97051), nthB (P97052) (P97051: alpha-subunit, P97052: beta-subunit); Pseudomonas putida, Pseudomonas putida NRRL-18668 [Xia 2018]
- nthB (A9IEH0), nthA (A9IEH2) (A9IEH0: beta subunit, A9IEH2: alpha subunit); Bordetella petrii, Bordetella petrii DSM 128043 [Sun 2016a]
- P29378, P29379 (P29378: alpha-subunit, P29379: beta-subunit); Rhodococcus rhodochrous, Rhodococcus rhodochrous J1 [Cheng 2018a, Cheng 2018b]

References:
[Asano 1982] Asano, Y.; Fujishiro, K.; Tani, Y.; Yamada, H. Aliphatic nitrile hydratase from Arthrobacter sp. J-1. Purification and characterization (1982), Agric. Biol. Chem., 46, 1165-1174.
[Amarant 1989] Amarant, T.; Vered, Y.; Bohak, Z. Substrates and inhibitors of the nitrile hydratase and amidase of Corynebacterium nitrilophilus (1989), Biotechnol. Appl. Biochem., 11, 49-59.
[Nakajima 1987] Nakajima, Y.; Doi, T.; Satoh, Y.; Fujiwara, A.; Watanabe, I. Photoactivation of nitrile hydratase in Cornebacterium sp. N-774 (1987), Chem. Lett., 9, 1767-1770.
[Hjort 1990] Hjort, C.M.; Godtfredsen, S.E.; Emborg, C. Isolation and characterization of a nitrile hydratase from Rhodococcus sp. (1990), J. Chem. Technol. Biotechnol., 48, 217-226.
[Bui 1984] Bui, K.; Fradet, H.; Arnaud, A.; Galzy, P. A nitrile hydratase with a wide substrate spectrum produces by a Brevibacterium sp. (1984), J. Gen. Microbiol., 130, 89-93.
[Sugiura 1987] Sugiura, Y.; Kuwahara, J.; Nagasawa, T.; Yamada, H. Nitrile hydratase: The first non-heme iron enzyme with a typical low-spin Fe(III)-active center (1987), J. Am. Chem. Soc., 109, 5848-5850.
[Kobayashi 1991] Kobayashi, M.; Nishiyama, M.; Nagasawa, T.; Horinouchi, S.; Beppu, T.; Yamada, H. Cloning, nucleotide sequence and expression in Escherichia coli of two cobalt-containing nitrile hydratase genes from Rhodococcus rhodochrous J1 (1991), Biochim. Biophys. Acta, 1129, 23-33.
[Li 1992] Li, W.Z.; Zhang, Y.Q.; Yang, H.F. Formation and purification of nitrile hydratase from Corynebacterium pseudodiphteritium ZBB-41 (1992), Appl. Biochem. Biotechnol., 36, 171-181.
[Nagamune 1991] Nagamune, T.; Honda, J.; Cho, W-D.; Kamiya, N.; Teratani, Y.; Hirata, A.; Sasabe, H.; Endo, I. Crystallization of a photosensitive nitrile hydratase from Rhodococcus sp. N-771 (1991), J. Mol. Biol., 220, 221-222.
[Nelson 1991] Nelson, M.J.; Jin, H.; Turner, I.M.; Grove, G.; Scarrow, R.C.; Brennan, B.A.; Que, L. A novel iron-sulfur center in nitrile hydratase from Brevibaterium sp. (1991), J. Am. Chem. Soc., 113, 7072-7073.
[Nagasawa 1986] Nagasawa, T.; Ryuno, K.; Yamada, H. Nitrile hydratase of Brevibacterium R312 -Purification and characterization- (1986), Biochem. Biophys. Res. Commun., 139, 1305-1312.
[Nagasawa 1988] Nagasawa, T.; Takeuchi, K.; Yamada, H. Occurrence of a cobalt-induced and cobalt-containing nitrile hydratase in Rhodococcus rhodochrous J1 (1988), Biochem. Biophys. Res. Commun., 155, 1008-1016.
[Kaakeh 1991] Kaakeh, M.R.; Legras, J.L.; Duran, R.; Chion, Ch.K.N.C.K.; Arnaud, A.; Galzy, P. Purification and properties of the nitrile hydratase of a new strain of Rhodococcus sp. (1991), Zentralbl. Mikrobiol., 146, 89-98.
[Moreau 1993] Moreau, J.L.; Azza, S.; Arnaud, A.; Galzy, P. Purification and characterization of nitrile hydratase of a mutant strain of Brevibacterium sp. (1993), J. Basic Microbiol., 33, 323-329.
[Duran 1992] Duran, R.; Chion, C.K.N.C.K.; Bigey, F.; Arnaud, A.; Galzy, P. The N-terminal amino acid sequences of Brevibacterium sp. R312 nitrile hydratase (1992), J. Basic Microbiol., 32, 13-19.
[Tani 1989] Tani, Y.; Kurihara, M.; Nishise, H. Characterization of nitrile hydratase and amidase, which are responsible for the conversion of dinitriles to mononitriles from Corynebacterium sp. (1989), Agric. Biol. Chem., 53, 3151-3158.
[Nagasawa 1987a] Nagasawa, T.; Yamada, H. Nitrile hydratase is a quinoprotein. A possible new function of pyrroloquinoline: Activation of H2O in an enzymatic hydratation reaction (1987), Biochem. Biophys. Res. Commun., 147, 701-709.
[Nagasawa 1991] Nagasawa, T.; Takeuchi, K.; Yamada, H. Characterization of a new cobalt-containing nitrile hydratase purified from urea-induced cells of Rhodococcus rhodochrous J1 (1991), Eur. J. Biochem., 196, 581-589.
[Nagasawa 1987b] Nagasawa, T.; Nanba, H.; Ryuno, K.; Takeuchi, K.; Yamada, H. Nitrile hydratase of Pseudomonas chlororaphis B23. Purification and characterization (1987), Eur. J. Biochem., 162, 691-698.
[Endo 1989] Endo, T.; Watanabe, I. Nitrile hydratase of Rhodococcus sp. N-774. Purification and amino acid sequences (1989), FEBS Lett., 243, 61-64.
[Murakami 2000] Murakami, T.; Nojiri, M.; Nakayama, H.; Odaka, M.; Yohda, M.; Dohmae, N.; Takio, K.; Nagamune, T.; Endo, I. Post-translational modification is essential for catalytic activity of nitrile hydratase (2000), Protein Sci., 9, 1024-1030.
[Stevens 2003] Stevens, J.M.; Rao Saroja, N.; Jaouen, M.; Belghazi, M.; Schmitter, J-M.; Mansuy, D.; Artaud, I.; Sari, M-A. Chaperone-assisted expression, purification, and characterization of recombinant nitrile hydratase NI1 from Comamonas testosteroni (2003), Protein Expr. Purif., 29, 70-76.
[Yamada 1996] Yamada, H.; Kobayashi, M. Nitrile hydratase and its application to industrial production of acrylamide (1996), Biosci. Biotechnol. Biochem., 60, 1391-1400.
[Kaufmann 1999] Kaufmann, G.; Dautzenberg, H.; Henkel, H.; Müller, G.; Schäfer, T.; Undeutsch, B.; Oettel, M. Nitrile hydratase from Rhodococcus erythropolis: metabolization of steroidal compounds with a nitrile group (1999), Steroids, 64, 535-540.
[Nojiri 1999] Nojiri, M.; Yohda, M.; Odaka, M.; Matsushita, Y.; Tsujimura, M.; Yoshida, T.; Dohmae, N.; Takio, K.; Endo, I. Functional expression of nitrile hydratase in Escherichia coli: requirement of a nitrile hydratase activator and post-translational modification of a ligand cysteine (1999), J. Biochem., 125, 696-704.
[Kopf 1996] Kopf, M-A.; Bonnet, D.; Artaud, I.; Pétré, D.; Mansuy, D. Key role of alkanoic acids on the spectral properties, activity, and active-site stability of iron-containing nitrile hydratase from Brevibacterium R312 (1996), Eur. J. Biochem., 240, 239-244.
[Wieser 1998] Wieser, M.; Takeuchi, K.; Wada, Y.; Yamada, H.; Nagasawa, T. Low-molecular-mass nitrile hydratase from Rhodococcus rhodochrous J1: purification, substrate specificity and comparison with the analogous high-molecular-mass enzyme (1998), FEMS Microbiol. Lett., 169, 17-22.
[Nakasako 1999] Nakasako, M.; Odaka, M.; Yohda, M.; Dohmae, N.; Takio, K.; Kamiya, N.; Endo, I. Tertiary and quaternary structures of photoreactive Fe-type nitrile hydratase from Rhodococcus sp. N-771: roles of hydration water molecules in stabilizing the structures and the structural origin of the substrate specificity of the enzyme (1999), Biochemistry, 38, 9887-9898.
[Kobayashi 1996] Kobayashi, M.; Fujita, T.; Shimizu, S. Hyperinduction of nitrile hydratase acting on indole-3-acetonitrile in Agrobacterium tumefaciens (1996), Appl. Microbiol. Biotechnol., 45, 176-181.
[Payne 1997] Payne, M.S.; Wu, S.; Fallon, R.D.; Tudor, G.; Stieglitz, B.; Turner, I.M., Jr.; Nelson, M.J. A stereoselective cobalt-containing nitrile hydratase (1997), Biochemistry, 36, 5447-5454.
[Wu 1997] Wu, S.; Fallon, R.D.; Payne, M.S. Over-production of stereoselective nitrile hydratase from Pseudomonas putida 5B in Escherichia coli: activity requires a novel downstream protein (1997), Appl. Microbiol. Biotechnol., 48, 704-708.
[Pereira 1998] Pereira, R.A.; Graham, D.; Rainey, F.A.; Cowan, D.A. A novel thermostable nitrile hydratase (1998), Extremophiles, 2, 347-357.
[Kobayashi 1998] Kobayashi, M.; Shimizu, S. Metalloenzyme nitrile hydratase: structure, regulation, and application to biotechnology (1998), Nat. Biotechnol., 16, 733-736.
[Tauber 2000] Tauber, M.M.; Cavaco-Paulo, A.; Robra, K.; Gubitz, G.M. Nitrile hydratase and amidase from Rhodococcus rhodochrous hydrolyze acrylic fibers and granular polyacrylonitriles (2000), Appl. Environ. Microbiol., 66, 1634-1638.
[Brady 2004] Brady, D.; Beeton, A.; Zeevaart, J.; Kgaje, C.; van Rantwijk, F.; Sheldon, R.A. Characterisation of nitrilase and nitrile hydratase biocatalytic systems (2004), Appl. Microbiol. Biotechnol., 64, 76-85.
[Yamada 1986] Yamada, H.; Ryono, K.; Nagasawa, T.; Enomoto, K.; Watanabe, I. Optimum culture conditions for production of Pseudomonas chlororaphis B23 of uitril hydratase (1986), Agric. Biol. Chem., 50, 2859-2865.
[Petersen 1999] Petersen, M.; Kiener, A. Biocatalysis - Preparation and functionalization of N-heterocycles (1999), Green Chem., 4, 99-106.
[Hourai 2005] Hourai, S.; Ishii, T.; Miki, M.; Takashima, Y.; Mitsuda, S.; Yanagi, K. Cloning, purification, crystallization and preliminary X-ray diffraction analysis of nitrile hydratase from the themophilic Bacillus smithii SC-J05-1 (2005), Acta Crystallogr. Sect. F, 61, 974-977.
[Kohyama 2006] Kohyama, E.; Yoshimura, A.; Aoshima, D.; Yoshida, T.; Kawamoto, H.; Nagasawa, T. Convenient treatment of acetonitrile-containing wastes using the tandem combination of nitrile hydratase and amidase-producing microorganisms (2006), Appl. Microbiol. Biotechnol., 72, 600-606.
[Tastan Bishop 2006] Tastan Bishop, A.O.; Sewell, T. A new approach to possible substrate binding mechanisms for nitrile hydratase (2006), Biochem. Biophys. Res. Commun., 343, 319-325.
[Precigou 2004] Precigou, S.; Wieser, M.; Pommares, P.; Goulas, P.; Duran, R. Rhodococcus pyridinovorans MW3, a bacterium producing a nitrile hydratase (2004), Biotechnol. Lett., 26, 1379-1384.
[Reisinger 2004] Reisinger, C.; Osprian, I.; Glieder, A.; Schoemaker, H.E.; Griengl, H.; Schwab, H. Enzymatic hydrolysis of cyanohydrins with recombinant nitrile hydratase and amidase from Rhodococcus erythropolis (2004), Biotechnol. Lett., 26, 1675-1680.
[Suzuki 2004] Suzuki, H.; Nojiri, M.; Kamiya, N.; Noguchi, T. Thermal equilibrium of two conformations in photosensitive nitrile hydratase probed by the FTIR band of nitric oxide bound to the non-heme iron center (2004), J. Biochem., 136, 115-121.
[Cantarella 2004] Cantarella, M.; Cantarella, L.; Gallifuoco, A.; Frezzini, R.; Spera, A.; Alfani, F. A study in UF-membrane reactor on activity and stability of nitrile hydratase from Microbacterium imperiale CBS 498-74 resting cells for propionamide production (2004), J. Mol. Catal. B, 29, 105-113.
[Kashiwagi 2004] Kashiwagi, M.; Fuhshuku, K.I.; Sugai, T. Control of the nitrile-hydrolyzing enzyme activity in Rhodococcus rhodochrous IFO 15564: preferential action of nitrile hydratase and amidase depending on the reaction condition factors and its application to the one-pot preparation of amides from aldehydes (2004), J. Mol. Catal. B, 29, 249-258.
[Brandao 2004] Brandao, P.F.B.; Verseck, S.; Syldatk, C. Bioconversion of D,L-tert-leucine nitrile to D-tert-leucine by recombinant cells expressing nitrile hydratase and D-selective amidase (2004), Life Sci., 4, 547-556.
[Tsekoa 2004] Tsekoa, T.L.; Sayed, M.F.; Cameron, R.A.; Sewell, B.T.; Cowan, D.A. Purification, crystallization and preliminary X-ray diffraction analysis of thermostable nitrile hydratase (2004), South Afr. J. Sci., 100, 488-490.
[Wang 2006] Wang, Y.J.; Zheng, Y.G.; Zheng, R.C.; Shen, Y.C. Stability study on the nitrile hydratase of Nocardia sp. 108: From resting cells to crude enzyme preparation (2006), Appl. Biochem. Microbiol., 42, 384-387.
[Kohyama 2007] Kohyama, E.; Dohi, M.; Yoshimura, A.; Yoshida, T.; Nagasawa, T. Remaining acetamide in acetonitrile degradation using nitrile hydratase- and amidase-producing microorganisms (2007), Appl. Microbiol. Biotechnol., 74, 829-835.
[Song 2007a] Song, L.; Wang, M.; Shi, J.; Xue, Z.; Wang, M.X.; Qian, S. High resolution X-ray molecular structure of the nitrile hydratase from Rhodococcus erythropolis AJ270 reveals posttranslational oxidation of two cysteines into sulfinic acids and a novel biocatalytic nitrile hydration mechanism (2007), Biochem. Biophys. Res. Commun., 362, 319-324.
[Takarada 2006] Takarada, H.; Kawano, Y.; Hashimoto, K.; Nakayama, H.; Ueda, S.; Yohda, M.; Kamiya, N.; Dohmae, N.; Maeda, M.; Odaka, M. Mutational study on alphaGln90 of Fe-type nitrile hydratase from Rhodococcus sp. N771 (2006), Biosci. Biotechnol. Biochem., 70, 881-889.
[Song 2007b] Song, L.; Wang, M.; Yang, X.; Qian, S. Purification and characterization of the enantioselective nitrile hydratase from Rhodococcus sp. AJ270 (2007), Biotechnol. J., 2, 717-724.
[Song 2007c] Song, L.; Yuan, H.J.; Coffey, L.; Doran, J.; Wang, M.X.; Qian, S.; OReilly, C. Efficient expression in E. coli of an enantioselective nitrile hydratase from Rhodococcus erythropolis (2007), Biotechnol. Lett., 30, 755-762.
[Wang 2007a] Wang, C.; Zhang, G.; Xu, X.; Li, C. Inducing expression and reaction characteristic of nitrile hydratase from Rhodococcus sp. SHZ-1 (2007), Chin. J. Chem. Engin., 15, 573-578.
[Yeom 2007] Yeom, S.; Kim, H.; Oh, D. Enantioselective production of 2,2-dimethylcyclopropane carboxylic acid from 2,2-dimethylcyclopropane carbonitrile using the nitrile hydratase and amidase of Rhodococcus erythropolis ATCC 25544 (2007), Enzyme Microb. Technol., 41, 842-848.
[Agerbirk 2007] Agerbirk, N.; Olsen, C.E.; Topbjerg, H.B.; S?rensen, J.C. Host plant-dependent metabolism of 4-hydroxybenzylglucosinolate in Pieris rapae: substrate specificity and effects of genetic modification and plant nitrile hydratase (2007), Insect Biochem. Mol. Biol., 37, 1119-1130.
[Sari 2007] Sari, M.A.; Jaouen, M.; Saroja, N.R.; Artaud, I. Influence of cobalt substitution on the activity of iron-type nitrile hydratase: are cobalt type nitrile hydratases regulated by carbon monoxide? (2007), J. Inorg. Biochem., 101, 614-622.
[Peplowski 2007] Peplowski, L.; Kubiak, K.; Nowak, W. Insights into catalytic activity of industrial enzyme Co-nitrile hydratase. Docking studies of nitriles and amides (2007), J. Mol. Model., 13, 725-730.
[Okamoto 2007] Okamoto, S.; Eltis, L.D. Purification and characterization of a novel nitrile hydratase from Rhodococcus sp. RHA1 (2007), Mol. Microbiol., 65, 828-838.
[Wang 2007b] Wang, Y.; Zheng, Y.; Xue, J.; Shen, Y. Characterization of nitrile hydratation catalyzed by Nocardia sp. 108 (2007), World J. Microbiol. Biotechnol., 23, 355-362.
[Kamble 2008] Kamble, A.; Banerjee, U.C. Optimization of crucial reaction conditions for the production of nicotinamide by nitrile hydratase using response surface methodology (2008), Appl. Biochem. Biotechnol., 151, 143-150.
[Kubiak 2008] Kubiak, K.; Nowak, W. Molecular dynamics simulations of the photoactive protein nitrile hydratase (2008), Biophys. J., 94, 3824-3838.
[Yano 2008] Yano, T.; Ozawa, T.; Masuda, H. Structural and functional model systems for analysis of the active center of nitrile hydratase (2008), Chem. Lett., 37, 672-677.
[Peplowski 2008] Peplowski, L.; Kubiak, K.; Nowak, W. Mechanical aspects of nitrile hydratase enzymatic activity. Steered molecular dynamics simulations of Pseudonocardia thermophila JCM 3095 (2008), Chem. Phys. Lett., 467, 144-149.
[Hopmann 2008] Hopmann, K.H.; Himo, F. On the role of tyrosine as catalytic base in nitrile hydratase (2008), Eur. J. Inorg. Chem., 2008, 3452-3459.
[van Pelt 2008] van Pelt, S.; Quignard, S.; Kubac, D.; Sorokin, D.Y.; van Rantwijk, F.; Sheldon, R.A. Nitrile hydratase CLEAs: The immobilization and stabilization of an industrially important enzyme (2008), Green Chem., 10, 395-400.
[O'Toole 2009] O'Toole, M.G.; Bennett, B.; Mashuta, M.S.; Grapperhaus, C.A. Substrate binding preferences and pK(a) determinations of a nitrile hydratase model complex: variable solvent coordination to [(bmmp-TASN)Fe]OTf (2009), Inorg. Chem., 48, 2300-2308.
[Sakashita 2008] Sakashita, T.; Hashimoto, Y.; Oinuma, K.; Kobayashi, M. Transcriptional regulation of the nitrile hydratase gene cluster in Pseudomonas chlororaphis B23 (2008), J. Bacteriol., 190, 4210-4217.
[Taniguchi 2008] Taniguchi, K.; Murata, K.; Murakami, Y.; Takahashi, S.; Nakamura, T.; Hashimoto, K.; Koshino, H.; Dohmae, N.; Yohda, M.; Hirose, T.; Maeda, M.; Odaka, M. Novel catalytic activity of nitrile hydratase from Rhodococcus sp. N771 (2008), J. Biosci. Bioeng., 106, 174-179.
[Choi 2008] Choi, Y.H.; Uhm, K.; Kim, H. Biochemical characterization of Rhodococcus erythropolis N'4 nitrile hydratase acting on 4-chloro-3-hydroxybutyronitrile (2008), J. Mol. Catal. B, 55, 157-163.
[Liu 2008] Liu, J.; Yu, H.; Shen, Z. Insights into thermal stability of thermophilic nitrile hydratases by molecular dynamics simulation (2008), J. Mol. Graph. Model., 27, 529-535.
[Foerstner 2008] Foerstner, K.U.; Doerks, T.; Muller, J.; Raes, J.; Bork, P. A nitrile hydratase in the eukaryote Monosiga brevicollis (2008), PLoS ONE, 3, e3976.
[Feng 2008] Feng, Y.; Chen, P.; Wen, F.; Hsiao, W.; Lee, C. Nitrile hydratase from Mesorhizobium sp. F28 and its potential for nitrile biotransformation (2008), Process Biochem., 43, 1391-1397.
[Van Pelt 2009] Van Pelt, S.; Van Rantwijk, F.; Sheldon, R. Synthesis of aliphatic (S)-alpha-hydroxycarboxylic amides using a one-pot bienzymatic cascade of immobilised oxynitrilase and nitrile hydratase (2009), Adv. Synth. Catal., 351, 397-404.
[Zhang 2009] Zhang, J.; Wang, M.; Sun, H.; Li, X.; Zhong, L. Isolation and characterization of Rhodococcus ruber CGMCC3090 that hydrolyzes aliphatic, aromatic and heterocyclic nitriles (2009), Afr. J. Biotechnol., 8, 5467-5475.
[Rzeznicka 2010] Rzeznicka, K.; Schaetzle, S.; Boettcher, D.; Klein, J.; Bornscheuer, U.T. Cloning and functional expression of a nitrile hydratase (NHase) from Rhodococcus equi TG328-2 in Escherichia coli, its purification and biochemical characterisation (2010), Appl. Microbiol. Biotechnol., 85, 1417-1425.
[Ma 2010] Ma, Y.; Yu, H.; Pan, W.; Liu, C.; Zhang, S.; Shen, Z. Identification of nitrile hydratase-producing Rhodococcus ruber TH and characterization of an amiE-negative mutant (2010), Biores. Technol., 101, 285-291.
[Sun 2009] Sun, X.; Yy, H.; Shen, Z. Deactivation kinetics of nitrile hydratase in free resting cells (2009), Chin. J. Chem. Engin., 17, 822-828.
[Prasad 2009] Prasad, S.; Raj, J.; Bhalla, T. Purification of a hyperactive nitrile hydratase from resting cells of Rhodococcus rhodochrous PA-34 (2009), Indian J. Microbiol., 49, 237-242.
[Rose 2010] Rose, M.J.; Betterley, N.M.; Oliver, A.G.; Mascharak, P.K. Binding of nitric oxide to a synthetic model of iron-containing nitrile hydratase (Fe-NHase) and its photorelease: relevance to photoregulation of Fe-NHase by NO (2010), Inorg. Chem., 49, 1854-1864.
[Zhou 2009] Zhou, Z.; Hashimoto, Y.; Kobayashi, M. Self-subunit swapping chaperone needed for the maturation of multimeric metalloenzyme nitrile hydratase by a subunit exchange mechanism also carries out the oxidation of the metal ligand cysteine residues and insertion of cobalt (2009), J. Biol. Chem., 284, 14930-14938.
[Yamanaka 2010] Yamanaka, Y.; Hashimoto, K.; Ohtaki, A.; Noguchi, K.; Yohda, M.; Odaka, M. Kinetic and structural studies on roles of the serine ligand and a strictly conserved tyrosine residue in nitrile hydratase (2010), J. Biol. Inorg. Chem., 15, 655-665.
[Chiyanzu 2010] Chiyanzu, I.; Cowan, D.; Burton, S. Immobilization of Geobacillus pallidus RAPc8 nitrile hydratase (NHase) reduces substrate inhibition and enhances thermostability (2010), J. Mol. Catal. B, 63, 109-115.
[Black 2010] Black, G.; Gregson, T.; McPake, C.; Perry, J.; Zhang, M. Biotransformation of nitriles using the solvent-tolerant nitrile hydratase from Rhodopseudomonas palustris CGA009 (2010), Tetrahedron Lett., 51, 1639-1641.
[Jin 2010] Jin, L.; Liu, Z.; Zheng, Y.; Shen, Y. Identification and characterization of Serratia marcescens ZJB-09104, a nitrile-converting bacterium (2010), World J. Microbiol. Biotechnol., 26, 817-823.
[Zhou 2010] Zhou, Z.; Hashimoto, Y.; Cui, T.; Washizawa, Y.; Mino, H.; Kobayashi, M. Unique biogenesis of high-molecular mass multimeric metalloenzyme nitrile hydratase: intermediates and a proposed mechanism for self-subunit swapping maturation (2010), Biochemistry, 49, 9638-9648.
[Brodkin 2011] Brodkin, H.R.; Novak, W.R.; Milne, A.C.; DAquino, J.A.; Karabacak, N.M.; Goldberg, I.G.; Agar, J.N.; Payne, M.S.; Petsko, G.A.; Ondrechen, M.J.; Ringe, D. Evidence of the participation of remote residues in the catalytic activity of Co-type nitrile hydratase from Pseudomonas putida (2011), Biochemistry, 50, 4923-4935.
[Lin 2011] Lin, Z.; Zheng, R.; Zheng, Y.; Shen, Y. Biosynthesis of 2-amino-2,3-dimethylbutyramide by nitrile hydratase from a newly isolated cyanide-resistant strain of Rhodococcus qingshengii (2011), Biotechnol. Lett., 33, 1809-1813.
[Cantarella 2010] Cantarella, L.; Gallifuoco, A.; Malandra, A.; Martinkova, L.; Pasquarelli, F.; Spera, A.; Cantarella, M. Application of continuous stirred membrane reactor to 3-cyanopyridine bioconversion using the nitrile hydratase-amidase cascade system of Microbacterium imperiale CBS 498-74 (2010), Enzyme Microb. Technol., 47, 64-70.
[Cantarella 2011] Cantarella, L.; Gallifuoco, A.; Malandra, A.; Martinkova, L.; Spera, A.; Cantarella, M. High-yield continuous production of nicotinic acid via nitrile hydratase-amidase cascade reactions using cascade CSMRs (2011), Enzyme Microb. Technol., 48, 345-350.
[Lin 2012] Lin, Z.J.; Zheng, R.C.; Wang, Y.J.; Zheng, Y.G.; Shen, Y.C. Enzymatic production of 2-amino-2,3-dimethylbutyramide by cyanide-resistant nitrile hydratase (2012), J. Ind. Microbiol. Biotechnol., 39, 133-141.
[Vejvoda 2011] Vejvoda, V.; Martinkova, L.; Vesela, A.; Kaplan, O.; Lutz-Wahl, S.; Fischer, L.; Uhnakova, B. Biotransformation of nitriles to hydroxamic acids via a nitrile hydratase-amidase cascade reaction (2011), J. Mol. Catal. B, 71, 51-55.
[Raczynska 2011] Raczynska, J.E.; Vorgias, C.E.; Antranikian, G.; Rypniewski, W. Crystallographic analysis of a thermoactive nitrilase (2011), J. Struct. Biol., 173, 294-302.
[Kamble 2010] Kamble, A.L.; Meena, V.S.; Banerjee, U.C. Effect of agitation and aeration on the production of nitrile hydratase by Rhodococcus erythropolis MTCC 1526 in a stirred tank reactor (2010), Lett. Appl. Microbiol., 51, 413-420.
[Kobayashi 1995] Kobayashi, M.; Suzuki, T.; Fujita, T.; Masuda, M.; Shimizu, S. Occurrence of enzymes involved in biosynthesis of indole-3-acetic acid from indole-3-acetonitrile in plant-associated bacteria, Agrobacterium and Rhizobium (1995), Proc. Natl. Acad. Sci. USA, 92, 714-718.
[Zhang 2013] Zhang, Y.; Zeng, Z.; Zeng, G.; Liu, X.; Chen, M.; Liu, L.; Liu, Z.; Xie, G. Enzyme-substrate binding landscapes in the process of nitrile biodegradation mediated by nitrile hydratase and amidase (2013), Appl. Biochem. Biotechnol., 170, 1614-1623.
[Duca 2014] Duca, D.; Rose, D.R.; Glick, B.R. Characterization of a nitrilase and a nitrile hydratase from Pseudomonas sp. UW4 that converts indole-3-acetonitrile to produce indole-3-acetic acid (2014), Appl. Environ. Microbiol., 80, 4640-4649.
[Cui 2014] Cui, Y.; Cui, W.; Liu, Z.; Zhou, L.; Kobayashi, M.; Zhou, Z. Improvement of stability of nitrile hydratase via protein fragment swapping (2014), Biochem. Biophys. Res. Commun., 450, 401-408.
[Hopmann 2014] Hopmann, K.H. Full reaction mechanism of nitrile hydratase: a cyclic intermediate and an unexpected disulfide switch (2014), Inorg. Chem., 53, 2760-2762.
[Gumataotao 2013] Gumataotao, N.; Kuhn, M.L.; Hajnas, N.; Holz, R.C. Identification of an active site-bound nitrile hydratase intermediate through single turnover stopped-flow spectroscopy (2013), J. Biol. Chem., 288, 15532-15536.
[Liu 2014] Liu, Y.; Cui, W.; Liu, Z.; Cui, Y.; Xia, Y.; Kobayashi, M.; Zhou, Z. Enhancement of thermo-stability and product tolerance of Pseudomonas putida nitrile hydratase by fusing with self-assembling peptide (2014), J. Biosci. Bioeng., 118, 249-252.
[Chen 2012] Chen, J.; Yu, H.; Liu, C.; Liu, J.; Shen, Z. Improving stability of nitrile hydratase by bridging the salt-bridges in specific thermal-sensitive regions (2012), J. Biotechnol., 164, 354-362.
[Vesela 2012] Vesela, A.B.; Pelantova, H.; Sulc, M.; Mackova, M.; Lovecka, P.; Thimova, M.; Pasquarelli, F.; Picmanova, M.; Patek, M.; Bhalla, T.C.; Martinkova, L. Biotransformation of benzonitrile herbicides via the nitrile hydratase-amidase pathway in Rhodococci (2012), J. Ind. Microbiol. Biotechnol., 39, 1811-1819.
[Pei 2014] Pei, X.; Yang, L.; Xu, G.; Wang, Q.; Wu, J. Discovery of a new Fe-type nitrile hydratase efficiently hydrating aliphatic and aromatic nitriles by genome mining (2014), J. Mol. Catal. B, 99, 26-33.
[Lipowicz 2013] Lipowicz, B.; Hanekop, N.; Schmitt, L.; Proksch, P. An aeroplysinin-1 specific nitrile hydratase isolated from the marine sponge Aplysina cavernicola (2013), Mar. Drugs, 11, 3046-3067.
[van Pelt 2011] van Pelt, S.; Zhang, M.; Otten, L.G.; Holt, J.; Sorokin, D.Y.; van Rantwijk, F.; Black, G.W.; Perry, J.J.; Sheldon, R.A. Probing the enantioselectivity of a diverse group of purified cobalt-centred nitrile hydratases (2011), Org. Biomol. Chem., 9, 3011-3019.
[Singh 2018] Singh, R.; Pandey, D.; Dhariwal, S.; Sood, P.; Chand, D. Bioconversion of acrylonitrile using nitrile hydratase activity of Bacillus sp. APB-6 (2018), 3 Biotech, 8, 225 .
[Sun 2016a] Sun, W.; Zhu, L.; Chen, X.; Wu, L.; Zhou, Z.; Liu, Y. The stability enhancement of nitrile hydratase from Bordetella petrii by swapping the C-terminal domain of beta subunit (2016), Appl. Biochem. Biotechnol., 178, 1481-1487 .
[Kang 2014] Kang, M.S.; Han, S.S.; Kim, M.Y.; Kim, B.Y.; Huh, J.P.; Kim, H.S.; Lee, J.H. High-level expression in Corynebacterium glutamicum of nitrile hydratase from Rhodococcus rhodochrous for acrylamide production (2014), Appl. Microbiol. Biotechnol., 98, 4379-4387 .
[Stein 2017] Stein, N.; Gumataotao, N.; Hajnas, N.; Wu, R.; Lankathilaka, K.P.W.; Bornscheuer, U.T.; Liu, D.; Fiedler, A.T.; Holz, R.C.; Bennett, B. Multiple states of nitrile hydratase from Rhodococcus equi TG328-2 structural and mechanistic insights from electron paramagnetic resonance and density functional theory studies (2017), Biochemistry, 56, 3068-3077 .
[Martinez 2017] Martinez, S.; Yang, X.; Bennett, B.; Holz, R.C. A cobalt-containing eukaryotic nitrile hydratase (2017), Biochim. Biophys. Acta, 1865, 107-112 .
[Cheng 2018a] Cheng, Z.; Peplowski, L.; Cui, W.; Xia, Y.; Liu, Z.; Zhang, J.; Kobayashi, M.; Zhou, Z. Identification of key residues modulating the stereoselectivity of nitrile hydratase toward rac-mandelonitrile by semi-rational engineering (2018), Biotechnol. Bioeng., 115, 524-535 .
[Guo 2015] Guo, F.; Wu, J.; Yang, L.; Xu, G. Overexpression of a nitrile hydratase from Klebsiella oxytoca KCTC 1686 in Escherichia coli and its biochemical characterization (2015), Biotechnol. Bioprocess Eng., 20, 995-1004 .
[Chen 2018] Chen, Y.; Jiao, S.; Wang, M.; Chen, J.; Yu, H. A novel molecular chaperone GroEL2 from Rhodococcus ruber and its fusion chimera with nitrile hydratase for co-enhanced activity and stability (2018), Chem. Eng. Sci., 192, 235-243 .
[Xia 2018] Xia, Y.; Cui, W.; Cheng, Z.; Peplowski, L.; Liu, Z.; Kobayashi, M.; Zhou, Z. Improving the thermostability and catalytic efficiency of the subunit-fused nitrile hydratase by semi-rational engineering (2018), ChemCatChem, 10, 1370-1375 .
[Cheng 2018b] Cheng, Z.; Cui, W.; Xia, Y.; Peplowski, L.; Kobayashi, M.; Zhou, Z. Modulation of nitrile hydratase regioselectivity towards dinitriles by tailoring the substrate binding pocket residues (2018), ChemCatChem, 10, 449-458 .
[Martinez 2015] Martinez, S.; Wu, R.; Krzywda, K.; Opalka, V.; Chan, H.; Liu, D.; Holz, R.C. Analyzing the catalytic role of active site residues in the Fe-type nitrile hydratase from Comamonas testosteroni Ni1 (2015), J. Biol. Inorg. Chem., 20, 885-894 .
[Zheng 2016] Zheng, R.; Yin, X.; Zheng, Y. Highly regioselective and efficient production of 1-cyanocyclohexaneacetamide by Rhodococcus aetherivorans ZJB1208 nitrile hydratase (2016), J. Chem. Technol. Biotechnol., 91, 1314-1319 .
[Lan 2017] Lan, Y.; Zhang, X.; Liu, Z.; Zhou, L.; Shen, R.; Zhong, X.; Cui, W.; Zhou, Z. Overexpression and characterization of two types of nitrile hydratases from Rhodococcus rhodochrous J1 (2017), PLoS ONE, 12, e0179833 .
[Cheng 2021] Cheng, Z.; Jiang, S.; Zhou, Z. Substrate access tunnel engineering for improving the catalytic activity of a thermophilic nitrile hydratase toward pyridine and pyrazine nitriles (2021), Biochem. Biophys. Res. Commun., 575, 8-13.